# Gonadorelin (INN)
KEGG drug D08027
Also called: Fertagyl (TN)

## Properties
* Formula: C55H75N17O13
* Exact mass: 1181.5730
* Mol weight: 1182.29
* Type: Peptide
* Sequence: Glp His Trp Ser Tyr Gly Leu Arg Pro Gly

## Efficacy
* Gonadotropin-releasing hormone receptor agonist

## Targets
* GNRHR

## Pathways of the targets
* Neuroactive ligand-receptor interaction (hsa04080)
* GnRH signaling pathway (hsa04912)

## Class
* Hormonal agent
* DG01494  Gonadotropin-releasing hormone receptor agonist

## Classification
* Anatomical Therapeutic Chemical (ATC) classification > H SYSTEMIC HORMONAL PREPARATIONS, EXCL. SEX HORMONES AND INSULINS > H01 PITUITARY AND HYPOTHALAMIC HORMONES AND ANALOGUES > H01C HYPOTHALAMIC HORMONES > H01CA Gonadotropin-releasing hormones > H01CA01 Gonadorelin
* Anatomical Therapeutic Chemical (ATC) classification > V VARIOUS > V04 DIAGNOSTIC AGENTS > V04C OTHER DIAGNOSTIC AGENTS > V04CM Tests for fertility disturbances > V04CM01 Gonadorelin
* Drug groups > Hormonal agent > DG01494  Gonadotropin-releasing hormone receptor agonist > DG00499  Gonadorelin
* Target-based classification of drugs > G Protein-coupled receptors > Rhodopsin family > Gonadotropin-releasing hormone > GNRHR

## Comment
* Hypothalamic hormone, luteinizing hormone releasing hormone
* Same as: C07607
* ATC code: H01CA01 V04CM01
* Chemical structure group: DG00499
* Product (DG00499): D03267<JP>

## Cross-references
* CAS: 33515-09-2
* PubChem: 96024720
* ChEBI: 5520
* LigandBox: D08027
* J-GLOBAL: J17.598F
